draxina (ZFIN:ZDB-GENE-050913-20)
Organism: Danio rerio
Type: Gene Ontology causal activity model

Annotated activities:
- draxina acts causally upstream of or within neuron differentiation [PMID 22265871]
- draxina acts causally upstream of or within central nervous system development [PMID 22265871]
- draxina acts causally upstream of or within negative regulation of canonical Wnt signaling pathway [PMID 22265871]